Pathway: L-ascorbate biosynthesis
Organism: Brassica oleracea (Wild cabbage)

Class: Cofactor biosynthesis

Member: L-galactono-1,4-lactone dehydrogenase, mitochondrial, UniProt O47881, EC 1.3.2.3
  L-galactono-1,4-lactone + 4 Fe(III)-[cytochrome c] = L-dehydroascorbate + 4 Fe(II)-[cytochrome c] + 5 H(+) [RHEA:32367]
  Cofactors: FAD
  Regulation: Inhibited by sulfhydryl-modifying agents such as N-ethylmaleimide, monoiodoacetic acid and p-hydroxymercuribenzoic acid. No inhibition by riboflavin and lycorine.
  Location: Mitochondrion membrane; Single-pass membrane protein
